Hypothetic model illustrating the pivotal role of CD37 status for R-CHOP outcome in DLBCL and the important molecular mechanisms for R-CHOP resistance in CD37−DLBCL and CD37+ABC-DLBCL
Assessment of CD37 B-cell antigen and cell of origin significantly improves risk prediction in diffuse large B-cell lymphoma. Zijun Y. Xu-Monette, et al. Blood. 2016 Dec 29;128(26):3083-3100. PMC5201094, F7

A hypothetic model illustrating the pivotal role of CD37 status for R-CHOP outcome in DLBCL and the important molecular mechanisms for R-CHOP resistance in CD37−DLBCL and CD37+ABC-DLBCL. (A) Antiapoptotic and immune escape mechanisms existed in both CD37+ and CD37− DLBCL before R-CHOP treatment. Comparably, CD37+ DLBCL had higher frequencies of ABC cell of origin and CXCR4 overexpression, whereas CD37− DLBCL had higher frequencies of TP53 mutations and nuclear p50, STAT3, and Myc (only in GCB-DLBCL) overexpression. (B) CD37 positivity independently predicted favorable outcome, likely because CD37+ DLBCL is sensitive to R-CHOP owing to the increased CD20 and ICOSLG whereas decreased PD-1 expression (depicted by green 1, 3, and 2, respectively), as well as CD20-independent CD37 function in enhancing antibody-dependent cellular cytotoxicity (ADCC) and apoptosis upon CD20-rituximab ligation (*). This favorable impact can be hindered by ICOSLG and MHC-II downregulation, upregulation of PD-L1, AICDA, LILRA/B, IL10/IL10RA, and antiapoptotic pathways downstream of the chronic active BCR signaling in ABC-DLBCL. (C) CD37 loss robustly predicted poor survival. Rituximab efficacy is limited due to decreased CD20 levels (depicted by yellow 1, with postulated reasons of attenuated BCR, cytokine, and trogocytosis) and loss of CD37-rituximab signaling. The significantly worse prognosis is also contributed by 1 increased PD-1 (highlighted by yellow 2), ICOSLG downregulation (highlighted by yellow 3), and frequent TP53 mutations, Myc, STAT3, or p50 overexpression in CD37− DLBCL (which were probably oncogenic drivers acquired during lymphomagenesis and further escaped from immune surveillance by various mechanisms as depicted). Illustrated immune escape mechanisms include upregulation of PD-L1/L2, LILRB/A, TIM3, CTLA4, and the IL6/IL10 pathway, and downregulation of MHC-I/II, CIITA, and costimulatory molecules CD58 and CD40. The model is based on our biomarker correlation, GEP, and survival analysis, except the speculated CD37 functions during R-CHOP treatment as denoted by an asterisk (*).

Text mining of the figure suggests these Homo sapiens genes: CD37, MYC, STAT3, BCR, CXCR4, IMPACT, FOXP1, IRF4, BTK, ICOS, ICOSLG, POLI
